14,15-EET hydrolase
KEGG reaction R07108

Equation:
14,15-EET + H2O <=> 14,15-DHET

Compounds:
* H2O (C00001, H2O)
* 14,15-EET (C14771, C20H32O3)
* 14,15-DHET (C14775, C20H34O4)

Substrate-product pairs:
* 14,15-EET / 14,15-DHET (RC01757)

Pathways:
* Arachidonic acid metabolism (map00590)
* Metabolic pathways (map01100)

Enzymes:
* 4.2.1.65 3-cyanoalanine hydratase (EC 3.3.2.10)

Orthologs:
* soluble epoxide hydrolase / lipid-phosphate phosphatase (EPHX2, K08726): human EPHX2

Cross-references:
* RHEA: 44043
